Possible Caenorhabditis elegans genes, matched automatically to the figure's text: cysl-1, egl-9, hif-1, skn-1, daf-16, mpst-7

Caption: Selenium-triggered transcriptional response mechanism model and possible compounds involved in MPST-7 catalyzed reaction. (A) Transcriptional response to selenium involving DAF-16/FOXO, SKN-1/NRF2, and HIF-1/HIF has been identified. The HIF-1 pathway involves CYSL-1, which detects selenium and inhibits EGL-9 (this study). HIF-1 activation would result in a gene expression change responsible for the selenium organismal response. The same pathway was previously proposed for sulfur in reference (). (B) MPST-7, catalyze the conversion of sulfite (SO32-) and glutathione persulfide (GSSH) to thiosulfate (SSO32-) and glutathione (GSH) (black) (). Possible MPST-7 selenium substrates and products are shown in gray.
Paper: HIF-1 Has a Central Role in Caenorhabditis elegans Organismal Response to Selenium. Laura Romanelli-Credrez, et al. Front Genet. 2020;11:63. PMC7052493, F5
Pathway figure: Selenium-triggered transcriptional response mechanism model and possible compounds involved in MPST-7 catalyzed reaction
